Pathway: XMP biosynthesis via salvage pathway
Organism: Escherichia coli O9:H4 (strain HS)

Class: Purine metabolism

Sub-pathway: XMP from xanthine
Step 1 of 1: Xanthine-guanine phosphoribosyltransferase, gene gpt (EcHS_A0265), UniProt A7ZWK1, EC 2.4.2.-, 2.4.2.22
  guanine + 5-phospho-alpha-D-ribose 1-diphosphate => GMP + diphosphate [RHEA:25424]
  xanthine + 5-phospho-alpha-D-ribose 1-diphosphate => XMP + diphosphate [RHEA:10800]
  hypoxanthine + 5-phospho-alpha-D-ribose 1-diphosphate => IMP + diphosphate [RHEA:17973]
  Cofactors: Mg(2+)
  Location: Cell inner membrane; Peripheral membrane protein
  Evidence for the pathway: by sequence model
